Organism: Xanthomonas oryzae pv. oryzae (strain PXO99A)

Sub-pathway: dUMP from dCTP (dUTP route)
Step 1 of 2: dCTP deaminase, gene dcd (PXO_01242), UniProt B2SWC5, EC 3.5.4.13
  dCTP + H2O + H(+) = dUTP + NH4(+) [RHEA:22680]
  Evidence for the pathway: by sequence model
Step 2 of 2: Deoxyuridine 5'-triphosphate nucleotidohydrolase, gene dut (PXO_02921), UniProt B2SS19, EC 3.6.1.23
  dUTP + H2O = dUMP + diphosphate + H(+) [RHEA:10248]
  Cofactors: Mg(2+)
  Evidence for the pathway: by sequence model

Pathway: dUMP biosynthesis (pyrimidine metabolism) in Xanthomonas oryzae pv. oryzae (strain PXO99A).
